RHEA:67276: hexanal + NAD(+) + H2O = hexanoate + NADH + 2 H(+)

Left side:
- hexanal: CHEBI:88528; formula C6H12O, charge 0; SMILES CCCCCC=O
- NAD(+) [NAD(1−)]: CHEBI:57540; formula C21H26N7O14P2, charge -1; SMILES NC(=O)c1ccc[n+]([C@@H]2O[C@H](COP(=O)([O-])OP(=O)([O-])OC[C@H]3O[C@@H](n4cnc5c(N)ncnc54)[C@H](O)[C@@H]3O)[C@@H](O)[C@H]2O)c1
- H2O [water]: CHEBI:15377; formula H2O, charge 0; SMILES O
Right side:
- hexanoate: CHEBI:17120; formula C6H11O2, charge -1; SMILES CCCCCC(=O)[O-]
- NADH [NADH(2−)]: CHEBI:57945; formula C21H27N7O14P2, charge -2; SMILES NC(=O)C1=CN([C@@H]2O[C@H](COP(=O)([O-])OP(=O)([O-])OC[C@H]3O[C@@H](n4cnc5c(N)ncnc54)[C@H](O)[C@@H]3O)[C@@H](O)[C@H]2O)C=CC1
- 2 x H(+) [hydron]: CHEBI:15378; formula H, charge 1; SMILES [H+]
Reaction SMILES (left to right): [H]C(=O)CCCCC.NC(=O)C1=CC=C[N+]([C@@H]2O[C@H](COP(=O)([O-])OP(=O)([O-])OC[C@H]3O[C@@H](N4C=NC5=C4N=CN=C5N)[C@H](O)[C@@H]3O)[C@@H](O)[C@H]2O)=C1.[H]O[H]>>CCCCCC(=O)[O-].NC(=O)C1=CN([C@@H]2O[C@H](COP(=O)([O-])OP(=O)([O-])OC[C@H]3O[C@@H](N4C=NC5=C4N=CN=C5N)[C@H](O)[C@@H]3O)[C@@H](O)[C@H]2O)C=CC1.[H+].[H+]
Status: approved, chemically balanced.
Gene Ontology function: GO:0052814 medium-chain fatty aldehyde dehydrogenase (NAD+) activity
Specific form of: a medium-chain fatty aldehyde + NAD(+) + H2O = a medium-chain fatty acid + NADH + 2 H(+) (RHEA:69763)

Enzymes curated in Swiss-Prot (31 proteins, 14 organisms):
- Homo sapiens (Human): ALDH1A1, Aldehyde dehydrogenase 1A1 (P00352; physiological direction left-to-right; experimental; PMID:12941160, PMID:36966166); ALDH1B1, Aldehyde dehydrogenase family 1 member B1, mitochondrial (P30837; physiological direction left-to-right; experimental; PMID:20616185); ALDH3A1, Aldehyde dehydrogenase 3A1 (P30838; physiological direction left-to-right; experimental; PMID:1737758, PMID:36966166); ALDH9A1, 4-trimethylaminobutyraldehyde dehydrogenase (P49189; experimental; PMID:1799975); ALDH7A1, Alpha-aminoadipic semialdehyde dehydrogenase (P49419; physiological direction left-to-right; experimental; PMID:20207735, PMID:21338592)
- Oryctolagus cuniculus (Rabbit): ALDH1A1, Aldehyde dehydrogenase 1A1 (Q8MI17; physiological direction left-to-right; experimental; PMID:12941160)
- Bos taurus (Bovine): ALDH3A1, Aldehyde dehydrogenase 3A1 (P30907; physiological direction left-to-right; by similarity); ALDH1A1, Aldehyde dehydrogenase 1A1 (P48644; physiological direction left-to-right; by similarity); ALDH1B1, Aldehyde dehydrogenase family 1 member B1, mitochondrial (P52476; physiological direction left-to-right; by similarity); ALDH7A1, Alpha-aminoadipic semialdehyde dehydrogenase (Q2KJC9; physiological direction left-to-right; by similarity); ALDH9A1, 4-trimethylaminobutyraldehyde dehydrogenase (Q2KJH9; by similarity)
- Canis lupus familiaris (Dog) (Canis familiaris): ALDH3A1, Aldehyde dehydrogenase 3A1 (A3RF36; physiological direction left-to-right; by similarity)
- Danio rerio (Zebrafish) (Brachydanio rerio): aldh7a1, Alpha-aminoadipic semialdehyde dehydrogenase (A0A8M1PLI9; physiological direction left-to-right; by similarity)
- Equus caballus (Horse): ALDH1A1, Aldehyde dehydrogenase 1A1 (P15437; physiological direction left-to-right; by similarity)
- Gallus gallus (Chicken): ALDH1A1, Aldehyde dehydrogenase 1A1 (P27463; physiological direction left-to-right; by similarity)
- Macaca fascicularis (Crab-eating macaque) (Cynomolgus monkey): ALDH1A1, Aldehyde dehydrogenase 1A1 (Q8HYE4; physiological direction left-to-right; by similarity)
- Mesocricetus auratus (Golden hamster): ALDH1A1, Aldehyde dehydrogenase 1A1 (P86886; physiological direction left-to-right; by similarity)
- Mus musculus (Mouse): Aldh1a1, Aldehyde dehydrogenase 1A1 (P24549; physiological direction left-to-right; by similarity); Aldh3a1, Aldehyde dehydrogenase 3A1 (P47739; physiological direction left-to-right; by similarity); Aldh1b1, Aldehyde dehydrogenase family 1 member B1, mitochondrial (Q9CZS1; physiological direction left-to-right; by similarity); Aldh7a1, Alpha-aminoadipic semialdehyde dehydrogenase (Q9DBF1; physiological direction left-to-right; by similarity); Aldh9a1, 4-trimethylaminobutyraldehyde dehydrogenase (Q9JLJ2; by similarity)
- Ovis aries (Sheep): ALDH1A1, Aldehyde dehydrogenase 1A1 (P51977; physiological direction left-to-right; by similarity)
- Pongo abelii (Sumatran orangutan) (Pongo pygmaeus abelii): ALDH1B1, Aldehyde dehydrogenase family 1 member B1, mitochondrial (Q5R6B5; physiological direction left-to-right; by similarity); ALDH9A1, 4-trimethylaminobutyraldehyde dehydrogenase (Q5R8A4; by similarity)
- Rattus norvegicus (Rat): Aldh3a1, Aldehyde dehydrogenase 3A1 (P11883; physiological direction left-to-right; by similarity); Aldh1a1, Aldehyde dehydrogenase 1A1 (P51647; physiological direction left-to-right; by similarity); Aldh7a1, Alpha-aminoadipic semialdehyde dehydrogenase (Q64057; physiological direction left-to-right; by similarity); Aldh1b1, Aldehyde dehydrogenase family 1 member B1, mitochondrial (Q66HF8; physiological direction left-to-right; by similarity); Aldh9a1, 4-trimethylaminobutyraldehyde dehydrogenase (Q9JLJ3; by similarity)
- Sus scrofa (Pig): ALDH9A1, 4-trimethylaminobutyraldehyde dehydrogenase (Q29228; by similarity)

Literature: PMID:10702312, PMID:2071588, PMID:20207735, PMID:21338592, PMID:12941160
